Pathway figure: Emerging Mechanisms and Disease Implications of Ferroptosis: Potential Applications of Natural Products
Paper: Emerging Mechanisms and Disease Implications of Ferroptosis: Potential Applications of Natural Products. Chun Ge, et al. Front Cell Dev Biol. 2021;9:774957. PMC8804219, F2
Text mining of the figure suggests these Homo sapiens genes: MAF, RPA1, SLC40A1, SLC7A11, FOCAD, GLS2, SAT1, ACSL4, TFRC, GCLC, EMP1, ANGPTL4, FTH1, GSS

Caption: Major transcription factors in the regulation of ferroptosis. NRF2 transactivates a range of cytoprotective genes under endogenous oxidative stress to drive antiferroptotic function. Moreover, NRF2 represses FOCAD expression and FAK activity and further reduces sensitivity to cysteine deprivation-induced ferroptosis. Generally, p53 triggers ferroptosis to suppress tumorigenesis by transcriptional regulation of ferroptosis-related genes. In some circumstances, p53 suppresses metabolic stress-induced ferroptosis to preserve cell survival in certain cancer cells. The Hippo pathway negatively regulates a series of proferroptotic genes via YAP/TAZ transcription factors.
